# MTNR1B
Organism: Homo sapiens
Identifier: P49286
Protein name: Melatonin receptor type 1B

Regulation collected from pathway and interaction resources:
- FLNA (Filamin-A) acts on MTNR1B [Cellinker, HPRD, Lit-BM-17, SPIKE; PMID 17215244, 26514267, 17145710]
- IRS4 (Insulin receptor substrate 4) acts on MTNR1B [Cellinker, HINT, HPRD, SPIKE; PMID 17215244, 26514267, 17145710]
- GNAI2 (Guanine nucleotide-binding protein G(i) subunit alpha-2) acts on MTNR1B [CellTalkDB, Cellinker, Fantom5, HPRD, Ramilowski2015, SPIKE, connectomeDB2020, iTALK; PMID 17215244, 17145710]
- AANAT (Serotonin N-acetyltransferase) activates MTNR1B [CellTalkDB, Fantom5, HPMR, Ramilowski2015, Wang, connectomeDB2020, iTALK; PMID 12943195]
- ASMT complex acts on MTNR1B [CellChatDB, CellPhoneDB; PMID 26484897]
- Signalling regulators without a cited paper, each activates MTNR1B: ASMT [HPMR, Wang]
- 896 acts on MTNR1B [Guide2Pharma; PMID 12764576, 2991499, 9089668]
- Binding partners, no direction known: CANX [HPRD, SPIKE; PMID 17215244, 17145710]; COPA [HPRD, SPIKE; PMID 17215244, 17145710]; GNB4 [HINT, HPRD, SPIKE; PMID 17215244, 26514267, 17145710]; HSPA5 [HINT, HPRD, SPIKE; PMID 17215244, 26514267, 17145710]; ITM2C [HPRD, SPIKE; PMID 17215244, 17145710]; MTNR1A [HINT, HPRD; PMID 15266022, 20859254]; PDIA6 [HPRD, SPIKE; PMID 17215244, 17145710]; PI4KA [HPRD, SPIKE; PMID 17215244, 17145710]; PPM1G [HINT, HPRD, SPIKE; PMID 17215244, 26514267, 17145710]; VPS35 [HINT, HPRD, SPIKE; PMID 17215244, 26514267, 17145710]; YWHAQ [HINT, HPRD, SPIKE; PMID 17215244, 26514267, 17145710]

Intercellular roles and location: adhesion, cell adhesion, cell surface, extracellular, intracellular, plasma membrane, plasma membrane transmembrane, receptor, transmembrane